# Pag1 (phosphoprotein membrane anchor with glycosphingolipid microdomains 1)

Organism: Rattus norvegicus
Source: PhosphoSitePlus regulatory sites

Modified sites with a known effect (5):
- Y165 phosphorylation: GPGVEGPyEVLKDSS | domain PAG | process: cell growth, altered | PMID 18498747
- Y183 phosphorylation: NMVEDCLyETVKEIK | domain PAG | process: cell growth, altered | PMID 18498747
- Y314 phosphorylation: EEEISAMySSVNKPG | domain PAG | function: molecular association, regulation; intracellular localization | process: cell cycle regulation; cell differentiation, altered; cytoskeletal reorganization; cell adhesion, altered | protein binding: SOCS1 (effect not reported); CTK (induced); CSK (induced); CSK (effect not reported); SOCS1 (induced) | PMID 10801129; 10918051; 16920712; 19124084
- Y381 phosphorylation: GEEPEPDyEAIQTLN | domain PAG | function: intracellular localization | process: cytoskeletal reorganization; cell growth, altered | PMID 18498747; 19124084
- Y409 phosphorylation: LVPKENDyESIGDLQ | domain PAG | function: intracellular localization | process: cytoskeletal reorganization; cell growth, altered | PMID 18498747; 19124084

Protein type: Adaptor/scaffold; Membrane protein, integral
UniProt: Q9JM80
